Equation: 2 juglone + O2 = 2 3,5-dihydroxy-1,4-naphthoquinone + 2 H(+)
Left side:
- 2 x juglone: CHEBI:15794; formula C10H6O3, charge 0; SMILES O=C1C=CC(=O)c2c(O)cccc21
- O2 [dioxygen]: CHEBI:15379; formula O2, charge 0; SMILES O=O
Right side:
- 2 x 3,5-dihydroxy-1,4-naphthoquinone [8-hydroxy-1,4-dioxo-1,4-dihydronaphthalen-2-olate]: CHEBI:58026; formula C10H5O4, charge -1; SMILES O=C1C=C([O-])C(=O)c2c(O)cccc21
- 2 x H(+) [hydron]: CHEBI:15378; formula H, charge 1; SMILES [H+]
Reaction SMILES (left to right): O=C1C=CC(=O)C2=C1C=CC=C2O.O=C1C=CC(=O)C2=C1C=CC=C2O.O=O>>O=C1C=C([O-])C(=O)C2=C1C=CC=C2O.O=C1C=C([O-])C(=O)C2=C1C=CC=C2O.[H+].[H+]
Status: approved, chemically balanced.

Literature: PMID:4041238

Enzyme classification: EC 1.17.3.4, juglone 3-hydroxylase
Gene Ontology function: GO:0050012 juglone 3-hydroxylase activity
Cross-references: MetaCyc JUGLONE-3-MONOOXYGENASE-RXN; KEGG R04327
Comment: Multi-step reaction: RHEA:50748 and RHEA:50752.
Rhea entry RHEA:18745.
